CDH1 loss
KEGG variant 999v3, Homo sapiens
Type: 
Gene: CDH1  cadherin-1 isoform 1 preproprotein

## Variations
- Allelic loss on 16q

## Networks
- WNT signaling (cancer) (nt06215)
- Gastric cancer (nt06261)

## Diseases
- Gastric cancer (H00018)

## References
- Lee YS et al. Genomic profile analysis of diffuse-type gastric cancers. Genome Biol 15:R55 (2014) doi:10.1186/gb-2014-15-4-r55
- Oda T et al. E-cadherin gene mutations in human gastric carcinoma cell lines. Proc Natl Acad Sci U S A 91:1858-62 (1994) PMID:8127895
- Ascano JJ et al. Inactivation of the E-cadherin gene in sporadic diffuse-type gastric cancer. Mod Pathol 14:942-9 (2001) doi:10.1038/modpathol.3880416
